LiaSR two-component signal transduction system

Organism: Bacillus subtilis 168
Source: BsubCyc 2.6

Identifier: PWY8J2-16
Pathway class: Signal transduction pathways

Steps:
1. ATP [cytosol] + liaS (BSU33090) product [cell envelope (sensu Gram-positive Bacteria)] => ADP [cytosol] + liaS (BSU33090) product [cell envelope (sensu Gram-positive Bacteria)] (RXN8J2-36)
   no enzyme is linked to this step in the database
2. liaS (BSU33090) product [cell envelope (sensu Gram-positive Bacteria)] + liaR (BSU33080) product [cytosol] => liaS (BSU33090) product [cell envelope (sensu Gram-positive Bacteria)] + liaR (BSU33080) product [cytosol] (RXN8J2-37)
   no enzyme is linked to this step in the database

Genes (2): liaS, liaR
